Organism: Bos taurus
Type: enzyme
General function: Involved in G-protein activated inward rectifier potass

Associated metabolites
Potassium

Protein: G-protein-coupled inward rectifier potassium channel (UniProt P79109, BMDBP02646)